Organism: Streptococcus sanguinis (strain SK36)

Sub-pathway: L-seryl-tRNA(Sec) from L-serine and tRNA(Sec)
Step 1 of 1: Serine--tRNA ligase, gene serS (SSA_1925), UniProt A3CQ45, EC 6.1.1.11
  tRNA(Ser) + L-serine + ATP = L-seryl-tRNA(Ser) + AMP + diphosphate + H(+) [RHEA:12292]
  tRNA(Sec) + L-serine + ATP = L-seryl-tRNA(Sec) + AMP + diphosphate + H(+) [RHEA:42580]
  Location: Cytoplasm
  Evidence for the pathway: by sequence model

Pathway: selenocysteinyl-tRNA(Sec) biosynthesis (aminoacyl-trna biosynthesis) in Streptococcus sanguinis (strain SK36).
